catalpol
Homo sapiens, Comparative Toxicogenomics Database, MeSH C078040

Interactions in context:
- 6-chloro-2,3,4,9-tetrahydro-1H-carbazole-1-carboxamide inhibits the reaction [catalpol inhibits the reaction [Lipopolysaccharides results in decreased expression of BCL2 protein]] (PMID 37436358)
- catalpol inhibits the reaction [Lipopolysaccharides results in decreased expression of BCL2 protein] (PMID 37436358)
- SIRT1 protein affects the reaction [catalpol inhibits the reaction [Lipopolysaccharides results in decreased expression of BCL2 protein]] (PMID 37436358)
- 6-chloro-2,3,4,9-tetrahydro-1H-carbazole-1-carboxamide inhibits the reaction [catalpol inhibits the reaction [Lipopolysaccharides results in increased cleavage of CASP3 protein]] (PMID 37436358)
- catalpol inhibits the reaction [Lipopolysaccharides results in increased cleavage of CASP3 protein] (PMID 37436358)
- SIRT1 protein affects the reaction [catalpol inhibits the reaction [Lipopolysaccharides results in increased cleavage of CASP3 protein]] (PMID 37436358)
- catalpol inhibits the reaction [triptolide results in increased expression of GPT protein] (PMID 30682494)
- catalpol promotes the reaction [Saponins inhibits the reaction [triptolide results in increased expression of GPT protein]] (PMID 30682494)
- NFE2L2 protein affects the reaction [catalpol promotes the reaction [Saponins inhibits the reaction [triptolide results in increased expression of GPT protein]]] (PMID 30682494)
- NFE2L2 protein affects the reaction [Saponins promotes the reaction [catalpol inhibits the reaction [triptolide results in increased expression of GPT protein]]] (PMID 30682494)
- Saponins promotes the reaction [catalpol inhibits the reaction [triptolide results in increased expression of GPT protein]] (PMID 30682494)
- 6-chloro-2,3,4,9-tetrahydro-1H-carbazole-1-carboxamide inhibits the reaction [catalpol inhibits the reaction [Lipopolysaccharides results in decreased expression of HMOX1 protein]] (PMID 37436358)
- catalpol inhibits the reaction [Lipopolysaccharides results in decreased expression of HMOX1 protein] (PMID 37436358)
- SIRT1 protein affects the reaction [catalpol inhibits the reaction [Lipopolysaccharides results in decreased expression of HMOX1 protein]] (PMID 37436358)
- [triptolide co-treated with catalpol co-treated with Saponins] results in increased expression of HMOX1 protein (PMID 30682494)
- [triptolide co-treated with catalpol] results in increased expression of HMOX1 protein (PMID 30682494)
- catalpol inhibits the reaction [Lipopolysaccharides results in increased expression of IL6 protein] (PMID 37436358)
- SIRT1 protein affects the reaction [catalpol inhibits the reaction [Lipopolysaccharides results in increased expression of IL6 protein]] (PMID 37436358)
- 6-chloro-2,3,4,9-tetrahydro-1H-carbazole-1-carboxamide inhibits the reaction [catalpol inhibits the reaction [Lipopolysaccharides results in decreased expression of NFE2L2 protein]] (PMID 37436358)
- [catalpol co-treated with Saponins co-treated with triptolide] affects the localization of NFE2L2 protein (PMID 30682494)
- [catalpol co-treated with triptolide] affects the localization of NFE2L2 protein (PMID 30682494)
- catalpol inhibits the reaction [Lipopolysaccharides results in decreased expression of NFE2L2 protein] (PMID 37436358)
- catalpol inhibits the reaction [Saponins inhibits the reaction [triptolide results in decreased phosphorylation of NFE2L2 protein]] (PMID 30682494)
- catalpol inhibits the reaction [triptolide results in decreased expression of NFE2L2 mRNA] (PMID 30682494)
- Saponins promotes the reaction [catalpol inhibits the reaction [triptolide results in decreased expression of NFE2L2 mRNA]] (PMID 30682494)
- Saponins promotes the reaction [[triptolide co-treated with catalpol] results in increased expression of NFE2L2 protein] (PMID 30682494)
- SIRT1 protein affects the reaction [catalpol inhibits the reaction [Lipopolysaccharides results in decreased expression of NFE2L2 protein]] (PMID 37436358)
- [triptolide co-treated with catalpol] results in increased expression of NFE2L2 protein (PMID 30682494)
- catalpol promotes the reaction [[triptolide co-treated with Saponins] results in increased expression of NQO1 protein] (PMID 30682494)
- Saponins promotes the reaction [[triptolide co-treated with catalpol] results in increased expression of NQO1 protein] (PMID 30682494)
- [triptolide co-treated with catalpol] results in increased expression of NQO1 protein (PMID 30682494)
- catalpol inhibits the reaction [Lipopolysaccharides results in decreased expression of SIRT1 protein] (PMID 37436358)
- SIRT1 protein affects the reaction [catalpol inhibits the reaction [Lipopolysaccharides results in increased expression of TNF protein]] (PMID 37436358)
- catalpol inhibits the reaction [Lipopolysaccharides results in increased expression of TNF protein] (PMID 37436358)

Effects on cell and tissue processes:
- catalpol affects the reaction [triptolide affects cell growth], in Hepatocytes, Cell Line (PMID 30682494)
- [catalpol co-treated with Saponins] affects the reaction [triptolide affects cell growth], in Hepatocytes, Cell Line (PMID 30682494)
- catalpol inhibits the reaction [[Lipopolysaccharides results in increased detection of oxidative stress] which results in increased abundance of Malondialdehyde], in Kidney Tubules, Proximal, Cell Line, Transformed (PMID 37436358)
- SIRT1 protein affects the reaction [catalpol inhibits the reaction [[Lipopolysaccharides results in increased detection of oxidative stress] which results in increased abundance of Malondialdehyde]], in Kidney Tubules, Proximal, Cell Line, Transformed (PMID 37436358)
- [catalpol co-treated with Saponins] inhibits the reaction [triptolide results in decreased glutathione biosynthetic process], in Hepatocytes, Cell Line (PMID 30682494)
- catalpol inhibits the reaction [triptolide results in decreased glutathione biosynthetic process], in Hepatocytes, Cell Line (PMID 30682494)
- NFE2L2 protein affects the reaction [[catalpol co-treated with Saponins] inhibits the reaction [triptolide results in decreased glutathione biosynthetic process]], in Hepatocytes, Cell Line (PMID 30682494)
- [catalpol co-treated with Saponins] inhibits the reaction [triptolide results in increased reactive oxygen species biosynthetic process], in Hepatocytes, Cell Line (PMID 30682494)
- catalpol inhibits the reaction [triptolide results in increased reactive oxygen species biosynthetic process], in Hepatocytes, Cell Line (PMID 30682494)
- [catalpol co-treated with Saponins] inhibits the reaction [triptolide results in decreased superoxide dismutase activity], in Hepatocytes, Cell Line (PMID 30682494)
- catalpol inhibits the reaction [Lipopolysaccharides results in decreased superoxide dismutase activity], in Kidney Tubules, Proximal, Cell Line, Transformed (PMID 37436358)
- catalpol inhibits the reaction [triptolide results in decreased superoxide dismutase activity], in Hepatocytes, Cell Line (PMID 30682494)
- NFE2L2 protein affects the reaction [[catalpol co-treated with Saponins] inhibits the reaction [triptolide results in decreased superoxide dismutase activity]], in Hepatocytes, Cell Line (PMID 30682494)
- SIRT1 protein affects the reaction [catalpol inhibits the reaction [Lipopolysaccharides results in decreased superoxide dismutase activity]], in Kidney Tubules, Proximal, Cell Line, Transformed (PMID 37436358)
